Pathway: lipopolysaccharide metabolism
Organism: Salmonella schwarzengrund (strain CVM19633)

Class: Bacterial outer membrane biogenesis

Member: Lipopolysaccharide core heptose(II)-phosphate phosphatase, gene ais (SeSA_A2524), UniProt B4TPH9, EC 3.1.3.-
  Location: Periplasm
  Function: Catalyzes the dephosphorylation of heptose(II) of the outer membrane lipopolysaccharide core.
  Evidence for the pathway: by sequence model
